Selenocysteinyl-tRNA(Sec) biosynthesis in Ureaplasma parvum serovar 3 (strain ATCC 700970)

Class: Aminoacyl-tRNA biosynthesis

Sub-pathway: L-seryl-tRNA(Sec) from L-serine and tRNA(Sec)
Step 1 of 1: Serine--tRNA ligase, gene serS (UU106), UniProt Q9PR38, EC 6.1.1.11
  tRNA(Ser) + L-serine + ATP = L-seryl-tRNA(Ser) + AMP + diphosphate + H(+) [RHEA:12292]
  tRNA(Sec) + L-serine + ATP = L-seryl-tRNA(Sec) + AMP + diphosphate + H(+) [RHEA:42580]
  Location: Cytoplasm
  Function: Catalyzes the attachment of serine to tRNA(Ser). Is also able to aminoacylate tRNA(Sec) with serine, to form the misacylated tRNA L-seryl-tRNA(Sec), which will be further converted into selenocysteinyl-tRNA(Sec).
  Evidence for the pathway: by sequence model
